Glucose signaling via the cAMP/PKA pathway
Developmental Growth Control Exerted via the Protein A Kinase Tpk2 in Ashbya gossypii. Lisa Wasserstrom, et al. Eukaryot Cell. 2015 Jun;14(6):593-601. PMC4452567, F1

Glucose signaling via the cAMP/PKA pathway. A simplified overview of glucose signaling through the cAMP/PKA pathways in S. cerevisiae and A. gossypii is presented, including positive or negative regulatory functions and their potential link to the Initiator of Meiosis, IME1.

Text mining of the figure suggests these Homo sapiens genes: TPK1
